MNXR121783: RXN-5112.c

Reaction: (-)-Phaseollin + NADP(+) + 2 H2O = H(+) + phaseollidin + O2 + NADPH
Mass and charge balanced.
Compounds:
- (-)-Phaseollin (MNXM13454; keggC:C10514), C20H18O4, charge 0, SMILES CC1(C)C=CC2=C(C=CC3=C2O[C@H]2C4=C(C=C(O)C=C4)OC[C@@H]32)O1
- NADP(+) (MNXM5; chebi:58349), C21H25N7O17P3, charge -3, SMILES NC(=O)C1=CC=C[N+]([C@@H]2O[C@H](COP(=O)([O-])OP(=O)([O-])OC[C@H]3O[C@@H](N4C=NC5=C4N=CN=C5N)[C@H](OP(=O)([O-])[O-])[C@@H]3O)[C@@H](O)[C@H]2O)=C1
- H2O (WATER; mnx:WATER), H2O, charge 0, SMILES [H]O[H]
- H(+) (MNXM1; mnx:PROTON), H, charge 1, SMILES [H+]
- phaseollidin (MNXM734968; chebi:17556), C20H20O4, charge 0, SMILES CC(C)=CCC1=C(O)C=CC2=C1O[C@H]1C3=CC=C(O)C=C3OC[C@@H]21
- O2 (MNXM735438; chebi:15379), O2, charge 0, SMILES O=O
- NADPH (MNXM738702; chebi:57783), C21H26N7O17P3, charge -4, SMILES NC(=O)C1=CN([C@@H]2O[C@H](COP(=O)([O-])OP(=O)([O-])OC[C@H]3O[C@@H](N4C=NC5=C4N=CN=C5N)[C@H](OP(=O)([O-])[O-])[C@@H]3O)[C@@H](O)[C@H]2O)C=CC1

The same reaction in each source database:
- MetaCyc RXN-5112: H+ + (-)-phaseollidin + NADPH + dioxygen => (-)-phaseollin + NADP+ + 2 H2O
- ModelSEED rxn24052 (RXN-5112.c): NADPH + O2 + H+ + Phaseollidin = 2 H2O + NADP + Phaseolin
